Organism: Homo sapiens
Cofactors: Zinc (II) ion, Chloride ion
EC: 3.4.17.23

Function:
Carboxypeptidase which converts angiotensin I to angiotensin 1-9, a peptide of unknown function, and angiotensin II to angiotensin 1-7, a vasodilator. Also able to hydrolyze apelin-13 and dynorphin-13 with high efficiency. May be an important regulator of heart function. In case of human coronaviruses SARS and HCoV-NL63 infections, serve as functional receptor for the spike glycoprotein of both coronaviruses.

Reactions catalysed:
Angiotensin I + Water => Angiotensin (1-9) + L-Phenylalanine
Angiotensin II + Water => Angiotensin (1-7) + L-Phenylalanine

Enzyme or complex: Angiotensin-converting enzyme 2 ACE2 (Angiotensin-converting enzyme 2, ACE2, UniProt Q9BYF1)